A drug group

[Class]
Cardiovascular agent
DG01690  Sulfonamide diuretic
DG01747  Furosemide type diuretic
DG01748  Loop diuretic
DG01747  Furosemide type diuretic
Metabolizing enzyme substrate
DG02918  CYP2C8 substrate
DG01642  CYP2C9 substrate

The drug group described above: Torasemide
KEGG drug group DG00273

[Members]
D00382  Torsemide (USP); Torasemide (JAN/INN)  <JP/US>
D08619  Torasemide sodium

[Comment]
ATC code: C03CA04
